# Ifnar1
Organism: Mus musculus
Protein name: Interferon alpha/beta receptor 1

Ligands in cell-cell communication lists:
- Ifnb1 (Interferon beta): listed by Baccin 2020, Cain 2020, CellTalkDB, ConnectomeDB2025, NicheNet v1, OmniPath ligrecextra, Skelly 2018, Yuzwa 2016; stimulation; Cytokine; secreted ligand; curators' verdict: not expressed; PMID 23872679, 17174979, 1834641, 11278538, 33961781, 7623815, 7592797, 8181059, 10049744, 29311663, 18988627, 23331499
- Ifna1 (Interferon alpha-1): listed by Cain 2020, ConnectomeDB2025, NicheNet v1, OmniPath ligrecextra, Yuzwa 2016; inferred from the human pair; stimulation; PMID 17174979, 1834641, 21856167, 8181059, 7623815, 11698684, 7592797, 21854986, 7932753, 23331499, 9334213
- Ifna4 (Interferon alpha-4): listed by Baccin 2020, Cain 2020, OmniPath ligrecextra, Yuzwa 2016; stimulation; Cytokine; secreted ligand; curators' verdict: not expressed; PMID 21856167, 8181059, 1834641, 17174979, 7623815, 11698684, 7592797, 21854986, 7932753, 23331499, 9334213
- Ifna13 (Interferon alpha-13): listed by Cain 2020, ConnectomeDB2025, OmniPath ligrecextra; inferred from the human pair; stimulation; PMID 21856167, 8181059, 1834641, 17174979, 7623815, 11698684, 7592797, 21854986, 7932753, 23331499, 9334213
- Ifna6 (Interferon alpha-6): listed by Cain 2020, ConnectomeDB2025, Yuzwa 2016; inferred from the human pair; PMID 21856167, 17174979, 7932753
- Ifne (Interferon epsilon): listed by ConnectomeDB2025, NicheNet v1, OmniPath ligrecextra; stimulation; PMID 23449591, 32196115, 22410872
- Ifnk (Interferon kappa): listed by ConnectomeDB2025, NicheNet v1, OmniPath ligrecextra; inferred from the human pair; stimulation; PMID 30171073, 23331499, 22410872, 17208301
- Ifna15: listed by Baccin 2020, ConnectomeDB2025; inferred from the human pair; Cytokine; secreted ligand; curators' verdict: not expressed; PMID 21856167, 17174979
- Ifna16: listed by Baccin 2020, Cain 2020; Cytokine; secreted ligand; curators' verdict: not expressed
- Ifna2 (Interferon alpha-2): listed by Cain 2020, Yuzwa 2016
- Ifna9 (Interferon alpha-9): listed by ConnectomeDB2025, OmniPath ligrecextra; inferred from the human pair; stimulation; PMID 21856167, 17174979, 7932753, 8181059, 1834641, 7623815, 11698684, 7592797, 21854986, 23331499, 9334213
- Mmp9 (Matrix metalloproteinase-9): listed by ConnectomeDB2025, LIANA mouse consensus; inferred from the human pair; PMID 28122987
- B1AYH7: listed by OmniPath ligrecextra; stimulation; PMID 21856167, 8181059, 1834641, 17174979, 7623815, 11698684, 7592797, 21854986, 7932753, 23331499, 9334213
- Gm13271: listed by Baccin 2020; Cytokine; secreted ligand; curators' verdict: not expressed
- IFNW1: listed by Yuzwa 2016
- Ifna11 (Interferon alpha-11): listed by OmniPath ligrecextra; stimulation; PMID 21856167, 8181059, 1834641, 17174979, 7623815, 11698684, 7592797, 21854986, 7932753, 23331499, 9334213
- Ifna12 (Interferon alpha-12): listed by OmniPath ligrecextra; stimulation; PMID 21856167, 8181059, 1834641, 17174979, 7623815, 11698684, 7592797, 21854986, 7932753, 23331499, 9334213
- Ifna14: listed by Cain 2020
- Ifna5 (Interferon alpha-5): listed by Cain 2020
- Ifna7 (Interferon alpha-7): listed by Cain 2020
- Il1f9: listed by LIANA mouse consensus
- L7MTU6: listed by OmniPath ligrecextra; stimulation; PMID 21856167, 8181059, 1834641, 17174979, 7623815, 11698684, 7592797, 21854986, 7932753, 23331499, 9334213
- Lrpap1 (Alpha-2-macroglobulin receptor-associated protein): listed by ConnectomeDB2025; inferred from the human pair; PMID 37743411
- Ptprc (Receptor-type tyrosine-protein phosphatase C): listed by NicheNet v1; predicted
- Q1WWN2: listed by OmniPath ligrecextra; stimulation; PMID 21856167, 8181059, 1834641, 17174979, 7623815, 11698684, 7592797, 21854986, 7932753, 23331499, 9334213
- Q61718: listed by OmniPath ligrecextra; stimulation; PMID 21856167, 8181059, 1834641, 17174979, 7623815, 11698684, 7592797, 21854986, 7932753, 23331499, 9334213
- Q810G2: listed by OmniPath ligrecextra; stimulation; PMID 21856167, 8181059, 1834641, 17174979, 7623815, 11698684, 7592797, 21854986, 7932753, 23331499, 9334213
- Q810G3: listed by OmniPath ligrecextra; stimulation; PMID 21856167, 8181059, 1834641, 17174979, 7623815, 11698684, 7592797, 21854986, 7932753, 23331499, 9334213
- Q810G5: listed by OmniPath ligrecextra; stimulation; PMID 21856167, 8181059, 1834641, 17174979, 7623815, 11698684, 7592797, 21854986, 7932753, 23331499, 9334213
- Q810G6: listed by OmniPath ligrecextra; stimulation; PMID 21856167, 8181059, 1834641, 17174979, 7623815, 11698684, 7592797, 21854986, 7932753, 23331499, 9334213